Relations of Homo sapiens TTN in HumanCyc, through Pathway Commons
The pairs below are inferred automatically from reactions and complexes. Any citations are for those, not for the pair itself.

TTN catalyses a step that follows the step catalysed by OGA [PMID 11788610].